Pathway figure: a) Systems modeling framework used in this study
Paper: A Multi-scale Computational Platform to Mechanistically Assess the Effect of Genetic Variation on Drug Responses in Human Erythrocyte Metabolism. Nathan Mih, et al. PLoS Comput Biol. 2016 Jul;12(7):e1005039. PMC4965186, F5
Automatic matches of the figure's words to Homo sapiens gene names (unchecked): COMT, MLNR, G6PD, RPE
Automatic matches of the figure's words to Mus musculus gene names (unchecked): Comt, gnd, Rpe, H20, ci, H1

Caption: a) Systems modeling framework used in this study. Inputs used for constraint-based and kinetic modeling are derived from molecular modeling calculations and experimental data when available. In order to understand how small-scale changes from enzyme variants affect the entire system, we look at the internal system changes (in reaction flux and metabolite concentration), differences in metabolite import & export, and how the cell handles an increase in oxidative or energy loads. Oxidative load is defined as the conversion of NADPH to NADP+, whose rate of reaction is increased under states of oxidative stress. Energy load is defined as the use of ATP. For all panels, the change in metabolic flux is colored by a difference from the wild-type flux state, red being a decreased flux in the mutant state and blue being an increased flux. b) Constraint-based modeling for the mutant COMT enzyme. The SNP is predicted to decrease the binding affinity of the enzyme in norepinephrine and dopamine metabolism. Increasing the Km (predicted) of COMT for the respective reactions leads to decreased flux and as a result decreased export of their methylated counterparts. Inhibitors tolcapone (TCW) and entacapone (ENT) are also predicted to have a lowered binding affinity to COMT, leading to similar effects. c) Kinetic modeling for the mutant G6PD enzyme. Decreases of the Km (predicted and experimental) and of the Kcat (experimental) lead to major systemic changes of the pentose phosphate pathway and glycolysis. The ratio of NADPH to NADP+ greatly decreases and subsequently the oxidative load able to be handled also decreases. d) Kinetic modeling for the mutant GAPDH enzyme. The cell is unable to handle the predicted increase in Km (predicted) and results in an infeasible state of the model, corresponding to cell lysis.
